Organism: multiple species (generic pathway)

Steps (the source gives no order; links and order are inferred where one step's product is used by another):

Step 1: State transition
NAD + erythrose-4-phosphate + H2O -> NADH + erythronate-4-phophate
Catalysed by: Erthrose-4-phosphate dehydrogenase
Where:
  erythronate-4-phophate = erythrose-4-phosphate
Next: step 2

Step 2: State transition
NAD + erythronate-4-phophate -> NADH + 3-hydroxy-4-phospho-hydroxy-ketobutyrate
Catalysed by: Erythronate-4-phosphate dehydrogenase
Next: step 3

Step 3: State transition
3-hydroxy-4-phospho-hydroxy-ketobutyrate + glutamate -> phospho-hydroxy-threonine + ketoglutarate
Catalysed by: Phosphohydroxythreonine aminotransferase
Next: step 4

Step 4: State transition
NAD + phospho-hydroxy-threonine -> NADH + 1-amino-propan-2-one-3-phosphate + CO2
Catalysed by: Phosph-hydroxy-threonine decarboxylase
Next: step 6

Step 5: State transition
pyruvate + glyceraldehyde-3-phosphate -> 1-deoxy-D-xylulose-5-phosphate + CO2
Catalysed by: 1-Deoxyxylulose-5-phosphate synthase
Where:
  1-Deoxyxylulose-5-phosphate synthase: family of Aquifex aeolicus VF5 dxs; Arabidopsis thaliana DXS, DXPS3; Bacillus subtilis subsp. subtilis str. 168 dxs; Chlamydia trachomatis D/UW-3/CX dxs; Chlamydomonas reinhardtii CHLRE_07g356350v5; Deinococcus radiodurans R1 = ATCC 13939 = DSM 20539 dxs; Escherichia coli K-12 dxs; Fusobacterium nucleatum subsp. nucleatum ATCC 25586 C7Y58_10300, dxs; Mycobacterium tuberculosis H37Rv dxs2, dxs; Plasmodium falciparum 3D7 PF3D7_1337200; Pseudomonas aeruginosa PAO1 dxs; Streptomyces coelicolor A3(2) dxs2, dxs1; Synechocystis sp. PCC 6803 substr. Kazusa dxs; Thermotoga maritima MSB8 dxs
Next: step 6

Step 6: State transition
1-deoxy-D-xylulose-5-phosphate + 1-amino-propan-2-one-3-phosphate -> pyridoxine-5-phosphate
Catalysed by: Pyridoxine-5-phosphate synthase
Next: step 7

Step 7: State transition
O2 + pyridoxine-5-phosphate -> pyridoxal-5-phosphate + H2O2
Catalysed by: Pyridoxine-5-phosphate oxidase

Name of the pathway: Vitamin B6 biosynthesis
PANTHER Pathway P02786